MNXR154775: Asparagine transaminase

Reaction: Alpha-ketosuccinamate (MNXM1092533) + L-glutamate (MNXM741173) = L-asparagine (MNXM1107821) + 2-oxoglutarate (MNXM1368744)
Not balanced or not checked.

The same reaction in each source database:
- BiGG ASNTA (Asparagine transaminase): L-Glutamate + Alpha-ketosuccinamate = 2-Oxoglutarate + L-Asparagine
